Ortholog: dTDP-3-amino-2,3,6-trideoxy-4-keto-D-glucose/dTDP-3-amino-3,4,6-trideoxy-alpha-D-glucopyranose N,N-dimethyltransferase
KEGG ortholog K13326
Symbol: megDIII
EC: 2.1.1.-, 2.1.1.234

## Reactions catalysed
dTDP-3-amino-3,4,6-trideoxy-D-glucose + 2 S-Adenosyl-L-methionine <=> dTDP-D-desosamine + 2 S-Adenosyl-L-homocysteine (R06427)
2 S-Adenosyl-L-methionine + dTDP-3-amino-2,3,6-trideoxy-4-keto-D-glucose <=> 2 S-Adenosyl-L-homocysteine + dTDP-3-N,N-dimethylamino-2,3,6-trideoxy-4-keto-D-glucose (R11045)

## Pathways
Polyketide sugar unit biosynthesis (map00523)
Metabolic pathways (map01100)
Biosynthesis of secondary metabolites (map01110)
Biosynthesis of nucleotide sugars (map01250)

## Modules
dTDP-D-desosamine biosynthesis (M00797)
dTDP-L-megosamine biosynthesis (M00800)

## Functional classification
Enzymes > 2. Transferases > 2.1  Transferring one-carbon groups > 2.1.1  Methyltransferases > 2.1.1.234  dTDP-3-amino-3,4,6-trideoxy-alpha-D-glucopyranose N,N-dimethyltransferase

## References
Useglio M et al. TDP-L-megosamine biosynthesis pathway elucidation and megalomicin a production in Escherichia coli. Appl Environ Microbiol 76:3869-77 (2010) doi:10.1128/AEM.03083-09
Volchegursky Y et al. Biosynthesis of the anti-parasitic agent megalomicin: transformation of erythromycin to megalomicin in Saccharopolyspora erythraea. Mol Microbiol 37:752-62 (2000) doi:10.1046/j.1365-2958.2000.02059.x
